MNXR113305: (3S)-2,3-epoxy-2,3-dihydrosqualene mutase (cyclizing, achilleol-B-forming)

Reaction: achilleol B (MNXM5598) = (S)-2,3-epoxysqualene (MNXM727928)
Mass and charge balanced.
Compounds:
- achilleol B (MNXM5598; chebi:63461), C30H50O, charge 0, SMILES C=C1CC[C@H](O)C(C)(C)[C@@H]1CC/C(C)=C/CCC1=C(C)CC[C@@]2(C)CCC(C)(C)C[C@@H]12
- (S)-2,3-epoxysqualene (MNXM727928; chebi:15441), C30H50O, charge 0, SMILES CC(C)=CCC/C(C)=C/CC/C(C)=C/CC/C=C(\C)CC/C=C(\C)CC[C@@H]1OC1(C)C
EC numbers: 5.4.99.48 (achilleol B synthase)

The same reaction in each source database:
- KEGG R09908 ((3S)-2,3-epoxy-2,3-dihydrosqualene mutase (cyclizing, achilleol-B-forming)): (S)-2,3-Epoxysqualene <=> Achilleol B
- MetaCyc RXN-12843: (3S)-2,3-epoxy-2,3-dihydrosqualene => achilleol B
- Rhea 31855: (S)-2,3-epoxysqualene = achilleol B
- ModelSEED rxn16746 ((3S)-2,3-epoxy-2,3-dihydrosqualene mutase (cyclizing, achilleol-B-forming); R09908; achilleol B synthase): Squalene 2,3-oxide = Achilleol B
